Reaction: L-Glutamate + 4-Hydroxyphenylacetyl-CoA <-> Coenzyme A + 4-Hydroxyphenylacetylglutamine (SABIO-RK)